platycodin D
Mus musculus, Comparative Toxicogenomics Database, MeSH C108953

Platycodin D results in decreased expression of protein:
- Axin1, Cebpa, Fabp4, Pparg (PMID 21798269)
- Nos2 (PMID 23116642)

Platycodin D results in decreased expression of mRNA:
- Fabp4, Lpl, Pparg (PMID 20024897)
- Cebpa (PMID 26244589)
- Fasn (PMID 22872592)

Platycodin D results in increased expression of protein:
- Dvl2 (PMID 21798269)
- Ppargc1a (PMID 26244589)
- Slc2a4 (PMID 21847688)
- Ucp1 (PMID 30599906)

Platycodin D results in increased phosphorylation of protein:
- Acaca, Prkaa1 (PMID 22872592)
- Akt1 (PMID 21847688)

Platycodin D results in increased expression of mRNA:
- Ccnd1, Dvl2 (PMID 21798269)
- Klf2 (PMID 20024897)

Platycodin D results in increased activity of protein:
- Casp3 (PMID 26184636)

Platycodin D results in decreased activity of protein:
- Pparg (PMID 20024897)

Interactions in context:
- platycodin D inhibits the reaction [Ethanol results in decreased activity of CAT protein] (PMID 25927324)
- CTNNB1 affects the reaction [platycodin D results in increased expression of CCND1 mRNA] (PMID 21798269)
- CTNNB1 affects the reaction [platycodin D results in decreased expression of CEBPA protein] (PMID 21798269)
- CTNNB1 affects the reaction [platycodin D results in decreased expression of FABP4 protein] (PMID 21798269)
- CTNNB1 affects the reaction [platycodin D results in increased expression of PPARG mRNA] (PMID 21798269)
- platycodin D results in increased expression of and results in increased localization of CTNNB1 protein (PMID 21798269)
- platycodin D affects the expression of and affects the localization of FOS protein (PMID 26184636)
- platycodin D inhibits the reaction [Alloxan results in decreased expression of FOXP3 protein] (PMID 25887267)
- platycodin D inhibits the reaction [TGFB1 protein results in decreased expression of FOXP3 protein] (PMID 25887267)
- platycodin D inhibits the reaction [Alloxan results in decreased expression of and results in decreased secretion of IL10 protein] (PMID 25887267)
- platycodin D inhibits the reaction [TGFB1 protein results in decreased expression of and results in decreased secretion of IL10 protein] (PMID 25887267)
- platycodin D inhibits the reaction [Alloxan results in increased expression of and results in increased secretion of IL17A protein] (PMID 25887267)
- platycodin D inhibits the reaction [[IL6 protein co-treated with TGFB1 protein] results in increased expression of and results in increased secretion of IL17A protein] (PMID 25887267)
- platycodin D inhibits the reaction [Alloxan results in increased expression of and results in increased secretion of IL1B protein] (PMID 25887267)
- platycodin D inhibits the reaction [Ethanol results in increased expression of and results in increased secretion of IL1B protein] (PMID 25927324)
- platycodin D inhibits the reaction [[[S100A8 protein binds to S100A9 protein] which results in increased localization of and results in increased activity of RELA protein] which results in increased expression of IL1B protein] (PMID 30562685)
- platycodin D inhibits the reaction [Alloxan results in increased expression of and results in increased secretion of IL6 protein] (PMID 25887267)
- platycodin D inhibits the reaction [Ethanol results in increased expression of and results in increased secretion of IL6 protein] (PMID 25927324)
- platycodin D inhibits the reaction [[IL6 protein co-treated with TGFB1 protein] results in increased expression of RORC protein] (PMID 25887267)
- platycodin D inhibits the reaction [[IL6 protein co-treated with TGFB1 protein] results in increased phosphorylation of STAT3 protein] (PMID 25887267)
- platycodin D inhibits the reaction [[[S100A8 protein binds to S100A9 protein] which results in increased localization of and results in increased activity of RELA protein] which results in increased expression of IL6 protein] (PMID 30562685)
- KLF2 affects the reaction [platycodin D results in decreased activity of PPARG protein] (PMID 20024897)
- KLF2 affects the reaction [platycodin D results in decreased expression of PPARG mRNA] (PMID 20024897)
- platycodin D affects the expression of and affects the localization of NFATC1 protein (PMID 26184636)
- platycodin D inhibits the reaction [Lipopolysaccharides results in increased expression of NOS2 mRNA] (PMID 15748625)
- platycodin D inhibits the reaction [Lipopolysaccharides results in increased expression of NOS2 protein] (PMID 15748625)
- platycodin D results in increased phosphorylation of and results in increased activity of PRKAA1 protein (PMID 30599906)
- platycodin D results in increased phosphorylation of and results in increased activity of PRKAA2 protein (PMID 30599906)
- platycodin D inhibits the reaction [Lipopolysaccharides results in increased expression of PTGS2 mRNA] (PMID 15748625)
- platycodin D inhibits the reaction [Lipopolysaccharides results in increased expression of PTGS2 protein] (PMID 15748625)
- platycodin D inhibits the reaction [[[S100A8 protein binds to S100A9 protein] which results in increased localization of and results in increased activity of RELA protein] which results in increased expression of TNF protein] (PMID 30562685)
- platycodin D inhibits the reaction [TNFSF11 protein results in increased phosphorylation of RELA protein] (PMID 27739107)
- platycodin D inhibits the reaction [Alloxan results in increased expression of RORC protein] (PMID 25887267)
- platycodin D inhibits the reaction [Alloxan results in increased expression of and results in increased secretion of TNF protein] (PMID 25887267)
- platycodin D inhibits the reaction [Ethanol results in increased expression of and results in increased secretion of TNF protein] (PMID 25927324)

Effects on cell and tissue processes:
- platycodin D results in decreased adipose tissue development, in Adipose Tissue (PMID 22872592)
- platycodin D inhibits the reaction [Formaldehyde results in increased behavioral response to formalin induced pain] (PMID 15315263)
- 6-Cyano-7-nitroquinoxaline-2,3-dione inhibits the reaction [platycodin D results in decreased behavioral response to pain] (PMID 12357389)
- Baclofen inhibits the reaction [platycodin D results in decreased behavioral response to pain] (PMID 12357389)
- Dizocilpine Maleate inhibits the reaction [platycodin D results in decreased behavioral response to pain] (PMID 12357389)
- Methysergide inhibits the reaction [platycodin D results in decreased behavioral response to pain] (PMID 12357389)
- Muscimol inhibits the reaction [platycodin D results in decreased behavioral response to pain] (PMID 12357389)
- platycodin D results in decreased behavioral response to pain, in Tail (PMID 15315263)
- platycodin D results in decreased behavioral response to pain (PMID 12357389)
- Sincalide inhibits the reaction [platycodin D results in decreased behavioral response to pain] (PMID 12357389)
- Yohimbine inhibits the reaction [platycodin D results in decreased behavioral response to pain] (PMID 12357389)
- platycodin D results in decreased blood vessel development, in Blood Vessels (PMID 25250884)
- platycodin D results in decreased cellular lipid biosynthetic process, in 3T3-L1 Cells (PMID 22872592)
- platycodin D affects cellular triglyceride homeostasis, in 3T3-L1 Cells (PMID 20024897)
- platycodin D inhibits the reaction [Alloxan affects cholesterol homeostasis], in Serum, Liver (PMID 25887267)
- platycodin D inhibits the reaction [Alloxan affects glucose homeostasis], in Blood (PMID 25887267)
- CTNNB1 affects the reaction [platycodin D results in decreased lipid droplet formation], in 3T3-L1 Cells (PMID 21798269)
- platycodin D results in decreased lipid droplet formation, in 3T3-L1 Cells (PMID 21798269)
- platycodin D results in increased negative regulation of eating behavior (PMID 16626693)
- platycodin D results in increased negative regulation of fat cell differentiation, in 3T3-L1 Cells (PMID 22872592)
- platycodin D results in increased negative regulation of hepatocyte apoptotic process, in Liver, Hepatocytes (PMID 23116642)
- platycodin D inhibits the reaction [Alloxan results in increased negative regulation of regulatory T cell differentiation], in Liver, T-Lymphocytes, Regulatory (PMID 25887267)
- platycodin D inhibits the reaction [TGFB1 protein results in increased negative regulation of regulatory T cell differentiation], in Spleen, T-Lymphocytes, Regulatory (PMID 25887267)
- platycodin D inhibits the reaction [Lipopolysaccharides results in increased NF-kappaB binding], in RAW 264.7 Cells (PMID 15748625)
- platycodin D inhibits the reaction [TNFSF11 protein results in increased osteoclast differentiation], in Bone Marrow, Macrophages, Cells, Cultured (PMID 27739107)
- platycodin D inhibits the reaction [Ethanol results in increased positive regulation of apoptotic process], in Liver, Hepatocytes (PMID 25927324)
- platycodin D inhibits the reaction [[S100A8 protein binds to S100A9 protein] which results in increased positive regulation of cell migration], in Cell Line, Tumor (PMID 30562685)
- platycodin D results in increased positive regulation of cysteine-type endopeptidase activity involved in apoptotic process, in Osteoclasts (PMID 26184636)
- platycodin D inhibits the reaction [Alloxan results in increased positive regulation of cytokine production involved in inflammatory response], in Serum, Liver (PMID 25887267)
- platycodin D inhibits the reaction [Ethanol results in increased positive regulation of cytokine production involved in inflammatory response], in Liver (PMID 25927324)
- platycodin D inhibits the reaction [[Lipopolysaccharides results in increased positive regulation of cytokine production involved in inflammatory response] which results in increased abundance of Dinoprostone], in RAW 264.7 Cells (PMID 15748625)
- platycodin D inhibits the reaction [[[S100A8 protein binds to S100A9 protein] which results in increased localization of and results in increased activity of RELA protein] which results in increased positive regulation of cytokine production involved in inflammatory response], in Cell Line, Tumor (PMID 30562685)
- platycodin D inhibits the reaction [Lipopolysaccharides results in increased positive regulation of NF-kappaB transcription factor activity], in RAW 264.7 Cells (PMID 15748625)
- platycodin D inhibits the reaction [[Lipopolysaccharides results in increased positive regulation of nitric oxide biosynthetic process] which results in increased abundance of Nitric Oxide], in RAW 264.7 Cells (PMID 15748625)
- platycodin D inhibits the reaction [TNFSF11 protein results in increased positive regulation of osteoclast development], in Bone Marrow, Macrophages (PMID 26184636)
- platycodin D inhibits the reaction [Alloxan results in increased positive regulation of T-helper 17 cell lineage commitment], in Liver, Th17 Cells (PMID 25887267)
- platycodin D inhibits the reaction [[IL6 protein co-treated with TGFB1 protein] results in increased positive regulation of T-helper 17 cell lineage commitment], in Spleen, Th17 Cells (PMID 25887267)
- platycodin D affects regulation of cholesterol metabolic process, in Serum, Liver (PMID 16626693)
- platycodin D inhibits the reaction [Alloxan affects regulation of insulin secretion], in Serum (PMID 25887267)
- platycodin D affects regulation of triglyceride metabolic process, in 3T3-L1 Cells (PMID 20024897)
- platycodin D affects regulation of triglyceride metabolic process, in Serum, Liver (PMID 16626693)
- platycodin D inhibits the reaction [TNFSF11 protein results in increased TNFSF11-mediated signaling pathway], in Bone Marrow, Macrophages, Cells, Cultured (PMID 27739107)
- platycodin D inhibits the reaction [Alloxan affects triglyceride homeostasis], in Serum, Liver (PMID 25887267)
